MNXR170510: reaction in the MetaNetX namespace

Reaction: 2 Fe(II)-[cytochrome b5] + an N-acyleicosasphinganine + O2 = 2 Fe(III)-[cytochrome b5] + N-acyl-4-hydroxyeicosasphinganine + H2O
Not balanced or not checked.
Compounds:
- Fe(II)-[cytochrome b5] (MNXM1090125; rheaG:10438)
- an N-acyleicosasphinganine (MNXM119991; chebi:71984), C21H42NO3*, charge 0, SMILES [*]C(=O)N[C@@H](CO)[C@H](O)CCCCCCCCCCCCCCCCC
- O2 (MNXM735438; chebi:15379), O2, charge 0, SMILES O=O
- Fe(III)-[cytochrome b5] (MNXM1090126; rheaG:10439)
- N-acyl-4-hydroxyeicosasphinganine (MNXM119992; chebi:71985), C21H42NO4*, charge 0, SMILES [*]C(=O)N[C@@H](CO)[C@H](O)[C@H](O)CCCCCCCCCCCCCCCC
- H2O (WATER; mnx:WATER), H2O, charge 0, SMILES [H]O[H]

The same reaction in each source database:
- Rhea 55476: an N-acyleicosasphinganine + 2 Fe(II)-[cytochrome b5] + O2 + 2 H(+) = N-acyl-4-hydroxyeicosasphinganine + 2 Fe(III)-[cytochrome b5] + H2O
